MNXR169861: 3-dehydro-4-phospho-D-erythronate carboxy-lyase

Reaction: CO2 (MNXM13) + dihydroxyacetone phosphate (MNXM77) = H(+) (MNXM1) + 3-dehydro-4-O-phospho-D-erythronate (MNXM483976)
Mass and charge balanced.
Compounds:
- CO2 (MNXM13; chebi:16526), CO2, charge 0, SMILES O=C=O
- dihydroxyacetone phosphate (MNXM77; chebi:57642), C3H5O6P, charge -2, SMILES O=C(CO)COP(=O)([O-])[O-]
- H(+) (MNXM1; mnx:PROTON), H, charge 1, SMILES [H+]
- 3-dehydro-4-O-phospho-D-erythronate (MNXM483976; chebi:136593), C4H4O8P, charge -3, SMILES O=C([O-])[C@H](O)C(=O)COP(=O)([O-])[O-]
EC numbers: 4.1.1.104 (3-dehydro-4-phosphotetronate decarboxylase)

The same reaction in each source database:
- KEGG R11717 (3-dehydro-4-phospho-D-erythronate carboxy-lyase): 3-Dehydro-4-phospho-D-erythronate <=> Glycerone phosphate + CO2
- MetaCyc RXN-18589: 3-dehydro-4-phospho-D-erythronate + H+ => glycerone phosphate + CO2
- Rhea 52416: 3-dehydro-4-O-phospho-D-erythronate + H(+) = dihydroxyacetone phosphate + CO2
- ModelSEED rxn41039: H+ + (2R)-2-hydroxy-3-oxo-4-(phosphonatooxy)butanoate = CO2 + Glycerone-phosphate
